Lipoprotein biosynthesis (signal peptide cleavage) in Bacillus cereus (strain ZK / E33L)

Class: Protein modification

Member: Lipoprotein signal peptidase, gene lspA (BCE33L3652), UniProt Q636D3, EC 3.4.23.36
  Release of signal peptides from bacterial membrane prolipoproteins. Hydrolyzes -Xaa-Yaa-Zaa-|-(S,diacylglyceryl)Cys-, in which Xaa is hydrophobic (preferably Leu), and Yaa (Ala or Ser) and Zaa (Gly or Ala) have small, neutral side chains.
  Location: Cell membrane; Multi-pass membrane protein
  Evidence for the pathway: by sequence model
